Reaction: CMP + N-acetyl-alpha-neuraminyl-(2->6)-beta-D-galactosyl-(1->4)-beta-D-glucosyl-(1<->1)-ceramide = CMP-N-acetyl-beta-neuraminate + Lactosyl-Ceramides
Not balanced or not checked.
Compounds:
- CMP (MNXM1103302; chebi:60377), C9H12N3O8P, charge -2, SMILES NC1=NC(=O)N([C@@H]2O[C@H](COP(=O)([O-])[O-])[C@@H](O)[C@H]2O)C=C1
- N-acetyl-alpha-neuraminyl-(2->6)-beta-D-galactosyl-(1->4)-beta-D-glucosyl-(1<->1)-ceramide (MNXM735285; chebi:60079), C42H72N2O21*, charge -1, SMILES [*]C(=O)N[C@@H](CO[C@@H]1O[C@H](CO)[C@@H](O[C@@H]2O[C@H](CO[C@]3(C(=O)[O-])C[C@H](O)[C@@H](NC(C)=O)[C@H]([C@H](O)[C@H](O)CO)O3)[C@H](O)[C@H](O)[C@H]2O)[C@H](O)[C@H]1O)[C@H](O)/C=C/CCCCCCCCCCCCC
- CMP-N-acetyl-beta-neuraminate (MNXM1103953; chebi:57812), C20H29N4O16P, charge -2, SMILES CC(=O)N[C@H]1[C@H]([C@H](O)[C@H](O)CO)O[C@](OP(=O)([O-])OC[C@H]2O[C@@H](N3C=CC(N)=NC3=O)[C@H](O)[C@@H]2O)(C(=O)[O-])C[C@@H]1O
- Lactosyl-Ceramides (MNXM527861; seedM:cpd27394), C31H56NO13*, charge 0, SMILES [*]C(=O)N[C@@H](CO[C@@H]1O[C@H](CO)[C@@H](O[C@@H]2O[C@H](CO)[C@H](O)[C@H](O)[C@H]2O)[C@H](O)[C@H]1O)[C@H](O)/C=C/CCCCCCCCCCCCC

The same reaction in each source database:
- ModelSEED: CMP-N-acetylneuraminate + Lactosyl-Ceramides = CMP + H+ + Neu5Ac-alpha2->6Gal-beta1->4Glc-beta1->1'Cer

Names: CMP-sialic acid:lactosylceramide sialyltransferase; 2.4.99.11-RXN.c; CMP-N-acetylneuraminate:beta-D-galactosyl-(1->4)-beta-D-glucosyl(1<->1)ceramide alpha-(2->6)-N-acetylneuraminyltransferase; CMP-N-acetylneuraminate:beta-D-galactosyl-(1->4)-beta-D-glucosyl-(1<->1)-ceramide alpha-(2->6)-N-acetylneuraminyltransferase; CMP-N-acetylneuraminate:lactosylceramide alpha-2,6-N-acetylneuraminyltransferase; CMP-N-acetylneuraminic acid:lactosylceramide sialyltransferase; CMP-acetylneuraminate-lactosylceramide-sialyltransferase; cytidine monophosphoacetylneuraminate-lactosylceramide sialyltransferase; lactosylceramide alpha-2,6-N-sialyltransferase
EC numbers: 2.4.99.11 (Transferred entry: 2.4.99.1)
Source identifiers: ModelSEED rxn17630
MetaNetX MNXR174161
